Organism: Homo sapiens
Location: Lipid-anchor; Membrane
General function: Involved in signal transducer activity
Specific function: Guanine nucleotide-binding proteins (G proteins) are involved as modulators or transducers in various transmembrane signaling systems
Domains: G-alpha (PF00503)

Associated metabolites
Guanosine triphosphate; Guanosine diphosphate; Guanosine monophosphate

Gene Ontology
Function: nucleotide binding; gtp binding; guanyl ribonucleotide binding; guanyl nucleotide binding; purine nucleotide binding; signal transducer activity; molecular transducer activity; binding
Process: g-protein coupled receptor protein signaling pathway; cell surface receptor linked signaling pathway; signaling pathway; signaling; signal transduction; regulation of cellular process; regulation of biological process; biological regulation

References
PMID 15489334, PMID 12690205, PMID 12853948, PMID 16202387, PMID 8423800

Protein: Guanine nucleotide-binding protein subunit alpha-12 (gene GNA12, UniProt Q03113, HMDBP11484, locus 7p22.2); also called G alpha-12, G-protein subunit alpha-12